Reaction: N-Succinyl-L-cysteine <-> N-Succinyl-D-cysteine (SABIO-RK)
MetaNetX Reaction: MNXR134033

Geobacillus kaustophilus: Acting on amino acids and derivatives (EC 5.1.1), menC (Q5L1G9). Source: Evolution of enzymatic activities in the enolase superfamily: N-succinylamino acid racemase and a new pathway for the irreversible conversion of D- to L-amino acids (PMID 16584181).
  - N-Succinyl-L-cysteine => N-Succinyl-D-cysteine